Text mining of the figure suggests these Homo sapiens genes: AIMP2, TGM4, IRF6, MAP3K1, ZHX2, ARAF, BRAF, RAF1, MAP3K7, NR2C2, MAP2K4, MAP2K7, MAP2K1, MAP2K2, MAP2K3, NFKB1, MAPK1, MAPK3, MAPK11, MAPK12, MAPK13, MAPK14, MAPK8, MAPK9, MAPK10, EPHB2, CRK, GRAP2, AHSA1, POLDIP2, IL1A, IL1B, NFKBIA, IL6, IL17A

Caption: Total glucosides of paeony (TGP) inhibit the phosphorylation of p38 mitogen-activated protein kinase (p38 MAPK) and the activation of nuclear factor-kappa B (NF-κB) signaling pathways, thereby exerting therapeutic effects on arthritis, diabetic nephropathy, and heart diseases. LPS: lipopolysaccharide; OPF: oxypaeoniflorin; PF: paeoniflorin; AF: albiflorin; BPF: benzoylpaeoniflorin; MAPKKK: MAPK kinase (MAPKK) kinase; SEK1: stress-activated protein kinase (SAPK)/extracellular signal-regulated kinase (ERK) kinase-1; JNK: c-Jun N-terminal kinase; RAF: rapidly accelerated fibrosarcoma kinase; MEK: MAPK/ERK kinase; TAK1: transforming growth factor beta (TGF-β)-activated kinase 1; IκBα: NF-κB inhibitor alpha; IL-1β: interleukin-1β
Paper: The correlation between characteristics and pharmacological effects of monoterpene glycosides and tannins in Radix Paeoniae Alba. Qitong Zheng, et al. J Pharm Anal. 2026 Mar;16(3). PMC13018857, F5
Pathway figure: Correlation between characteristics and pharmacological effects of monoterpene glycosides and tannins in Radix Paeoniae Alba
